Margarine
Mesocricetus auratus, Comparative Toxicogenomics Database, MeSH D008383

Margarine results in increased expression of protein alternative form:
- APOB (PMID 16631440)

Margarine results in decreased expression of mRNA:
- HMGCR (PMID 16631440)

Interactions in context:
- [Margarine co-treated with Cholesterol, Dietary] results in decreased expression of APOA1 protein (PMID 15735083)

Effects on cell and tissue processes:
- [Margarine co-treated with Cholesterol, Dietary] affects lipid homeostasis, in Plasma (PMID 15735083)
- [[Margarine co-treated with Cholesterol, Dietary] affects lipid homeostasis] which results in decreased abundance of Triglycerides, in Plasma (PMID 15735083)
- [[Margarine co-treated with Cholesterol, Dietary] affects lipid homeostasis] which results in increased abundance of Cholesterol, in Plasma (PMID 15735083)
- Margarine results in increased positive regulation of cholesterol metabolic process, in Liver (PMID 16631440)
- [Margarine results in increased positive regulation of cholesterol metabolic process] which results in increased abundance of Cholesterol, in Liver (PMID 16631440)
- [Margarine results in increased positive regulation of cholesterol metabolic process] which results in increased abundance of Cholesterol Esters, in Liver (PMID 16631440)
- Margarine results in increased positive regulation of organ growth, in Liver (PMID 16631440)
